Ortholog: Mastadenovirus pre-protein VI
KEGG ortholog K26004
Symbol: L3

Pathways:
- Virion - Adenovirus (map03267)

Functional classification:
- KEGG Orthology (KO) > Brite Hierarchies > Viral protein families > Viral proteins
- Viral proteins > dsDNA viruses > Human adenovirus

References:
- Ishiko H et al. Novel human adenovirus causing nosocomial epidemic keratoconjunctivitis. J Clin Microbiol 46:2002-8 (2008) doi:10.1128/JCM.01835-07
- Wodrich H et al. Switch from capsid protein import to adenovirus assembly by cleavage of nuclear transport signals. EMBO J 22:6245-55 (2003) doi:10.1093/emboj/cdg614
